MNXR123573: 3-cis,cis-delta19,37-3-hydroxyC56:2-[acyl-carrier protein] dehydratase

Reaction: a cis,cis-delta19,37-3-hydroxy-C56:2-[acp] = a trans-delta2-cis,cis-delta19,37-C56:3-[acp] + H2O
Mass and charge balanced.
Compounds:
- a cis,cis-delta19,37-3-hydroxy-C56:2-[acp] (MNXM11039; metacycM:cis-cis-D19-37-3-hydroxyC56-2-ACPs), C70H131N3O10PS*2, charge -1, SMILES [*]N[C@@H](COP(=O)([O-])OCC(C)(C)[C@@H](O)C(=O)NCCC(=O)NCCSC(=O)C[C@H](O)CCCCCCCCCCCCCCC/C=C\CCCCCCCCCCCCCCCC/C=C\CCCCCCCCCCCCCCCCCC)C([*])=O
- a trans-delta2-cis,cis-delta19,37-C56:3-[acp] (MNXM13114; metacycM:trans-D2-cis-cis-D19-37-C56-3-ACPs), C70H129N3O9PS*2, charge -1, SMILES [*]N[C@@H](COP(=O)([O-])OCC(C)(C)[C@@H](O)C(=O)NCCC(=O)NCCSC(=O)/C=C/CCCCCCCCCCCCCCC/C=C\CCCCCCCCCCCCCCCC/C=C\CCCCCCCCCCCCCCCCCC)C([*])=O
- H2O (WATER; mnx:WATER), H2O, charge 0, SMILES [H]O[H]
EC numbers: 4.2.1.M2

The same reaction in each source database:
- MetaCyc RXN1G-440: a cis,cis-delta19,37-3-hydroxy-C56:2-[acp] => a trans-delta2-cis,cis-delta19,37-C56:3-[acp] + H2O
- ModelSEED rxn26657 (3-cis,cis-delta19,37-3-hydroxyC56:2-[acyl-carrier protein] dehydratase; RXN1G-440.c): a cis,cis-delta19,37-3-hydroxy-C56:2-[acp] = H2O + a trans-delta2-cis,cis-delta19,37-C56:3-[acp]
